# ZM447439
Type: synthetic organic

Targets:
1. aurora kinase A [AURKA] (inhibitor, inhibition, selective; pIC50 7.0; human; PMID 12719470)
2. aurora kinase B [AURKB] (inhibitor, inhibition; pIC50 7.0; human; PMID 12719470)